Pathway: L-asparagine biosynthesis
Organism: Klebsiella variicola (strain 342) (Klebsiella pneumoniae)

Class: Amino-acid biosynthesis

Sub-pathway: L-asparagine from L-aspartate (ammonia route)
Step 1 of 1: Aspartate--ammonia ligase, gene asnA (KPK_5532), UniProt B5XZL2, EC 6.3.1.1
  L-aspartate + NH4(+) + ATP = L-asparagine + AMP + diphosphate + H(+) [RHEA:11372]
  Location: Cytoplasm
  Evidence for the pathway: by sequence model
